URA5 (SGD:S000004574)
GO-CAM causal activity model. Organism: Saccharomyces cerevisiae S288C.

Annotated activities:
- URA5 acts in pyrimidine ribonucleoside biosynthetic process [mutant phenotype: PMID 4550660]
- URA5 acts in 'de novo' pyrimidine nucleobase biosynthetic process [mutant phenotype: PMID 4550660]
- URA5 has orotate phosphoribosyltransferase activity [direct assay: PMID 9882434]
Other statements:
- URA5 (located in cytoplasm) [high throughput direct assay: PMID 11914276]
- URA5 (located in nucleus) [high throughput direct assay: PMID 14562095]